Curated chemical-gene interactions, Comparative Toxicogenomics Database
Organism: Meriones unguiculatus

Interactions in context:
- the compound binds to and results in increased activity of TACR3 protein (PMID 18930726)

Effects on cell and tissue processes:
- Aprepitant inhibits the reaction [the compound results in increased positive regulation of locomotion involved in locomotory behavior], in Brain (PMID 18930726)
- Haloperidol inhibits the reaction [the compound results in increased positive regulation of locomotion involved in locomotory behavior], in Brain (PMID 18930726)
- Risperidone inhibits the reaction [the compound results in increased positive regulation of locomotion involved in locomotory behavior], in Brain (PMID 18930726)
- SB 222200 inhibits the reaction [the compound results in increased positive regulation of locomotion involved in locomotory behavior], in Brain (PMID 18930726)
- SB 223412 inhibits the reaction [the compound results in increased positive regulation of locomotion involved in locomotory behavior], in Brain (PMID 18930726)
- the compound results in increased positive regulation of locomotion involved in locomotory behavior, in Brain (PMID 18930726)
- SR 142801 inhibits the reaction [the compound results in increased positive regulation of locomotion involved in locomotory behavior], in Brain (PMID 18930726)

Compound: senktide (MeSH C054724)
